# dme-miR-263a-5p

Organism: Drosophila melanogaster
Source: miRTarBase
Content: experimentally tested microRNA to target interactions; genes are those of the organism named

Repressed targets with strong evidence (1):
- hid (head involution defective): GFP reporter assay, Immunocytochemistry, Luciferase reporter assay; PMID 20563308
